Hypothetical mechanism by SARS-CoV-2 in establishing an inflammatory feedback loop between IL-6 and angiotensin II
Immune response in COVID-19: addressing a pharmacological challenge by targeting pathways triggered by SARS-CoV-2. Michele Catanzaro, et al. Signal Transduct Target Ther. 2020;5:84. PMC7255975, F2

Hypothetical mechanism by SARS-CoV-2 in establishing an inflammatory feedback loop between IL-6 and angiotensin II. Cytokine IL-6 has been found increased in COVID-19 patients, thus suggesting a direct role of SARS-CoV-2 in a massive cytokine release. IL-6 is able to activate a soluble form of IL-6 receptor interacting with gp130, thereby promoting the downstream activation of JAK/STAT signaling, and thely production of IL-6. Moreover, SARS-CoV-2 has been directly related with the occurrence of cardiovascular implications, such as coronary atherosclerosis, inflammation in the vascular system and diffuse microangiopathy with thrombosis. Synthesis and secretion of IL-6 are directly implicated in cardiovascular damages. Indeed, IL-6 production is also induced by angiotensin II in AT1/JAK/STAT-dependent manner. As observed in SARS-CoV, also SARS-CoV-2 may be hypothesized to downregulate ACE2 expression, thus resulting in over-production of angiotensin II by the related enzyme ACE. In turn, increased angiotensin II enhances IL-6 production via JAK/STAT pathway, thus establishing a positive inflammatory feedback loop, ultimately resulting in the exacerbation of vascular and lung injuries. Moreover, the angiotensin II/AT1 receptor axis activates ADAM17 that cleavages and inactivates ACE2, enhancing angiotensin II retention. In addition, ADAM17 induction has been found to process the membrane form of IL-6Rα to the soluble form (sIL-6Rα), followed by the gp130-mediated activation of STAT3 via the sIL-6Rα-IL-6 complex in a variety of IL-6Rα-negative non-immune cells. The IL-6 amplifier promotes the production and secretion of several pro-inflammatory cytokines and chemokines, such as IL-6, sustaining the IL-6 amplifier-driven positive feedback. SARS-CoV-2, severe acute respiratory syndrome coronavirus 2; IL-6, interleukin 6; ACE2, angiotensin-converting enzyme 2; AT1, angiotensin II receptor type 1; JAK, Janus Kinase; STAT, Signal Transducer and Activator of Transcription; ADAM17, A Disintegrin And Metalloproteinase domain-containing protein 17

Text mining of the figure suggests these Homo sapiens genes: ADAM17, ACE2, AR
